# Phenformin
KEGG drug group DG00112

[Class]
  Antidiabetic agent
  DG01685  Insulin sensitizer
  DG01684  Biguanide antidiabetic
  DG02044  Hypoglycemic agent
  DG01684  Biguanide antidiabetic
  Metabolizing enzyme substrate
  DG01644  CYP2D6 substrate

[Members]
  D08351  Phenformin (BAN)
  D08352  Phenformin hydrochloride

[Comment]
  ATC code: A10BA01
